MNXR167443: reaction in the MetaNetX namespace

Reaction: hexadecanoyl-CoA + 1-hexadecanoyl-2-(9Z-octadecenoyl)-sn-glycerol = 1,3-dihexadecanoyl-2-(9Z-octadecenoyl)glycerol + CoA
Mass and charge balanced.
Compounds:
- hexadecanoyl-CoA (MNXM1106160; chebi:57379), C37H62N7O17P3S, charge -4, SMILES CCCCCCCCCCCCCCCC(=O)SCCNC(=O)CCNC(=O)[C@H](O)C(C)(C)COP(=O)([O-])OP(=O)([O-])OC[C@H]1O[C@@H](N2C=NC3=C2N=CN=C3N)[C@H](O)[C@@H]1OP(=O)([O-])[O-]
- 1-hexadecanoyl-2-(9Z-octadecenoyl)-sn-glycerol (MNXM32795; chebi:75466), C37H70O5, charge 0, SMILES CCCCCCCC/C=C\CCCCCCCC(=O)O[C@@H](CO)COC(=O)CCCCCCCCCCCCCCC
- 1,3-dihexadecanoyl-2-(9Z-octadecenoyl)glycerol (MNXM133744; chebi:75688), C53H100O6, charge 0, SMILES CCCCCCCC/C=C\CCCCCCCC(=O)OC(COC(=O)CCCCCCCCCCCCCCC)COC(=O)CCCCCCCCCCCCCCC
- CoA (MNXM727276; chebi:57287), C21H32N7O16P3S, charge -4, SMILES CC(C)(COP(=O)([O-])OP(=O)([O-])OC[C@H]1O[C@@H](N2C=NC3=C2N=CN=C3N)[C@H](O)[C@@H]1OP(=O)([O-])[O-])[C@@H](O)C(=O)NCCC(=O)NCCS

The same reaction in each source database:
- Rhea 38299: 1-hexadecanoyl-2-(9Z-octadecenoyl)-sn-glycerol + hexadecanoyl-CoA = 1,3-dihexadecanoyl-2-(9Z-octadecenoyl)glycerol + CoA
